Reaction: 2-Oxoglutarate + O-Phospho-L-serine <-> L-Glutamate + 3-Phosphohydroxypyruvate (SABIO-RK)

Arabidopsis thaliana: phosphoserine transaminase (EC 2.6.1.52).
  L-Glutamate + 3-Phosphohydroxypyruvate => O-Phospho-L-serine + 2-Oxoglutarate; rate law Michaelis-Menten; recombinant; pH 8.5, 25 °C; Vmax 0.0001608 ± 3.617e-05 mol s^-1 g^-1, concentration(L-Glutamate) 0.01 M, concentration(unknown compound) 0.01 mg/ml, Km(3-Phosphohydroxypyruvate) 7.97e-05 ± 1.857e-05 M, concentration(3-Phosphohydroxypyruvate) 2.5e-05 to 0.00035 M
  3-Phosphohydroxypyruvate + L-Glutamate => 2-Oxoglutarate + O-Phospho-L-serine; rate law Michaelis-Menten; recombinant; pH 8.5, 25 °C; concentration(3-Phosphohydroxypyruvate) 0.00035 M, Vmax 0.0003537 ± 7.1e-05 mol s^-1 g^-1, concentration(L-Glutamate) 0.000125 to 0.01 M, concentration(unknown compound) 0.01 mg/ml, Km(L-Glutamate) 0.00505 ± 0.001343 M
  O-Phospho-L-serine + 2-Oxoglutarate => L-Glutamate + 3-Phosphohydroxypyruvate; rate law Michaelis-Menten; recombinant; pH 8.5, 25 °C; concentration(2-Oxoglutarate) 1e-05 to 0.001 M, concentration(O-Phospho-L-serine) 0.001 M, concentration(unknown compound) 0.06 mg/ml, Vmax 1.233e-05 ± 7e-06 mol s^-1 g^-1, Km(2-Oxoglutarate) 6.51e-05 ± 7.2e-06 M
  O-Phospho-L-serine + 2-Oxoglutarate => 3-Phosphohydroxypyruvate + L-Glutamate; rate law Michaelis-Menten; recombinant; pH 8.5, 25 °C; Km(O-Phospho-L-serine) 2.25e-05 ± 3.7e-07 M, concentration(O-Phospho-L-serine) 1e-05 to 0.001 M, concentration(unknown compound) 0.06 mg/ml, concentration(2-Oxoglutarate) 0.0002 to 0.0005 M, Vmax 7.833e-06 ± 8.333e-07 mol s^-1 g^-1
  3-Phosphohydroxypyruvate + L-Glutamate => 2-Oxoglutarate + O-Phospho-L-serine; recombinant; pH 8.2, 25 °C; Km(L-Glutamate) 7e-05 M, concentration(L-Glutamate) 0.002 M, Km(3-Phosphohydroxypyruvate) 0.005 M, concentration(3-Phosphohydroxypyruvate) 0.0025 M
Entamoeba histolytica: phosphoserine transaminase (EC 2.6.1.52).
  3-Phosphohydroxypyruvate + L-Glutamate => 2-Oxoglutarate + O-Phospho-L-serine; rate law Michaelis-Menten; recombinant; pH 8.5, 25 °C; Vmax 0.0001022 ± 2.1e-05 mol s^-1 g^-1, concentration(unknown compound) 0.014 mg/ml, concentration(3-Phosphohydroxypyruvate) 2.5e-05 to 0.00035 M, Km(3-Phosphohydroxypyruvate) 5.8e-05 ± 2.1e-05 M, concentration(L-Glutamate) 0.002 M
  3-Phosphohydroxypyruvate + L-Glutamate => O-Phospho-L-serine + 2-Oxoglutarate; rate law Michaelis-Menten; recombinant; pH 8.5, 25 °C; concentration(unknown compound) 0.014 mg/ml, Km(L-Glutamate) 0.000788 ± 0.000162 M, concentration(L-Glutamate) 0.000125 to 0.01 M, concentration(3-Phosphohydroxypyruvate) 0.00035 M, Vmax 9.7e-05 ± 8.667e-06 mol s^-1 g^-1
  O-Phospho-L-serine + 2-Oxoglutarate => L-Glutamate + 3-Phosphohydroxypyruvate; rate law Michaelis-Menten; recombinant; pH 8.5, 25 °C; Km(O-Phospho-L-serine) 3.68e-05 ± 3.95e-06 M, concentration(unknown compound) 0.014 mg/ml, concentration(O-Phospho-L-serine) 1e-05 to 0.001 M, Vmax 1.117e-05 ± 1.667e-06 mol s^-1 g^-1, concentration(2-Oxoglutarate) 0.001 M
  O-Phospho-L-serine + 2-Oxoglutarate => L-Glutamate + 3-Phosphohydroxypyruvate; rate law Michaelis-Menten; recombinant; pH 8.5, 25 °C; concentration(unknown compound) 0.014 mg/ml, concentration(2-Oxoglutarate) 1e-05 to 0.001 M, Km(2-Oxoglutarate) 4.3e-05 ± 4.24e-06 M, Vmax 1.1e-05 ± 2e-06 mol s^-1 g^-1, concentration(O-Phospho-L-serine) 0.005 M
Escherichia coli: phosphoserine transaminase (EC 2.6.1.52), serC (P23721). Source: Kinetic modeling of metabolic pathways: application to serine biosynthesis (PMID 23417802).
  L-Glutamate + 3-Phosphohydroxypyruvate => O-Phospho-L-serine + 2-Oxoglutarate; Km(3-Phosphohydroxypyruvate) 1.5e-06 M, concentration(3-Phosphohydroxypyruvate) 0.0006 M, concentration(O-Phospho-L-serine) 9e-05 M, Km(O-Phospho-L-serine) 1.7e-06 M, kcat 1.75 s^-1, concentration(unknown compound) 0.0001 M
Escherichia coli: phosphoserine transaminase (EC 2.6.1.52), serC (P23721). Source: 4-O-phosphoryl-L-threonine, a substrate of the pdxC(serC) gene product involved in vitamin B6 biosynthesis (PMID 8706854).
  O-Phospho-L-serine + 2-Oxoglutarate => 3-Phosphohydroxypyruvate + L-Glutamate; cofactor Pyridoxal phosphate; recombinant; concentration(2-Oxoglutarate) 0.000125 M, Km(O-Phospho-L-serine) 3.7e-05 M, Vmax 7.6e-06 mol s^-1 g^-1, kcat 0.63 s^-1
  2-Oxoglutarate + O-Phospho-L-serine => L-Glutamate + 3-Phosphohydroxypyruvate; cofactor Pyridoxal phosphate; recombinant; kcat 0.39 s^-1, Km(O-Phospho-L-serine) 1.7e-05 M, Vmax 9.9e-06 mol s^-1 g^-1, concentration(2-Oxoglutarate) 0.000125 M
  3-Phosphohydroxypyruvate + L-Glutamate => 2-Oxoglutarate + O-Phospho-L-serine; cofactor Pyridoxal phosphate; recombinant; concentration(L-Glutamate) 0.000125 M, kcat 1.33 s^-1, Km(3-Phosphohydroxypyruvate) 1e-05 M, Vmax 1.6e-05 mol s^-1 g^-1
  3-Phosphohydroxypyruvate + L-Glutamate => 2-Oxoglutarate + O-Phospho-L-serine; cofactor Pyridoxal phosphate; recombinant; concentration(L-Glutamate) 0.000125 M, kcat 1.75 s^-1, Vmax 4.5e-05 mol s^-1 g^-1, Km(3-Phosphohydroxypyruvate) 1.5e-05 M
Homo sapiens: phosphoserine transaminase (EC 2.6.1.52), PSAT1 (Q9Y617). Source: Phosphoserine aminotransferase deficiency: a novel disorder of the serine biosynthesis pathway (PMID 17436247).
  2-Oxoglutarate + O-Phospho-L-serine => 3-Phosphohydroxypyruvate + L-Glutamate; cofactor Pyridoxal phosphate; recombinant; 30 °C; concentration(2-Oxoglutarate) 0.0005 M, Km(O-Phospho-L-serine) 5e-06 M, concentration(Pyridoxal phosphate) 5e-06 M, Vmax 2.25e-05 mol s^-1 g^-1
  2-Oxoglutarate + O-Phospho-L-serine => 3-Phosphohydroxypyruvate + L-Glutamate; cofactor Pyridoxal phosphate
Spinacia oleracea: phosphoserine transaminase (EC 2.6.1.52).
  L-Glutamate + 3-Phosphohydroxypyruvate => O-Phospho-L-serine + 2-Oxoglutarate; recombinant; pH 8.2, 25 °C; concentration(3-Phosphohydroxypyruvate) 0.0025 M, Km(3-Phosphohydroxypyruvate) 0.003 M, Km(L-Glutamate) 0.00015 M, concentration(L-Glutamate) 0.002 M